Methanobacterium thermoautotrophicum biosynthetic metabolism (part 1 of 2)

Organisms with evidence: Methanobacterium thermoautotrophicum Marburg, Methanothermobacter thermautotrophicus, Methanothermobacter thermautotrophicus Delta H, Methanothermobacter thermautotrophicus Winter
Source: MetaCyc
The source copy stores no step order; order and directions below are inferred from shared metabolites.

Identifier: PWY-6146
Pathway class: Biosynthesis
Sub-pathways: gluconeogenesis II (Methanobacterium thermoautotrophicum); incomplete reductive TCA cycle; L-aspartate biosynthesis; L-alanine biosynthesis II; archaetidylserine and archaetidylethanolamine biosynthesis; superpathway of geranylgeranyldiphosphate biosynthesis I (via mevalonate); reductive acetyl coenzyme A pathway I (homoacetogenic bacteria)
Expected taxonomic range: Archaea
Key reactions: carbon monoxide dehydrogenase (ferredoxin); NADP-dependent formate dehydrogenase; mevalonate diphosphate decarboxylase; 3-hydroxy-3methylglutary-CoA reductase; farnesyl diphosphate synthase; mevalonate diphosphate decarboxylase; 3-hydroxy-3methylglutary-CoA reductase; farnesyl diphosphate synthase
References: PMID 3782122, 9478969, 15262949, 10515911

Summary:
Methanothermobacter thermautotrophicus is a thermophilic methanogenic archaebacterium. The organism is an autotrophic anaerobe and can grow on a gas mixture of CO2 and H2 as its carbon and energy sources, respectively.

CO2 fixation:

Methanothermobacter thermautotrophicus does not possess the Calvin cycle nor a full reductive tricarboxylic acid cycle. Instead, it fixes CO2 via several alternative routes.

The first, and main route, is the reductive acetyl coenzyme A pathway. The product of this pathway, acetyl-CoA, is a central intermediate in this organism and is used for all subsequent biosynthetic pathways [Fuchs80, Jansen82].

A second CO2 molecule is incorporated by the pyruvate synthase complex, which converts acetyl-CoA to pyruvate.

A third CO2 molecule is incorporated by pyruvate carboxylase, which converts pyruvate to oxaloacetate [PMID 9478969]. This enzyme accepts only hydrogen carbonate molecules, but Methanothermobacter thermautotrophicus Delta H possesses a carbonic anhydrase enzyme, which can convert CO2 into hydrogen carbonate [PMID 10515911].

Finally, a fourth CO2 molecule is incorporated during the carboxylation of phosphoenolpyruvate to oxaloacetate, which is carried by phosphoenolpyruvate carboxylase [PMID 15262949].

Amino acid biosynthesis:

pyruvate can be converted directly to L-alanine. oxaloacetate can be processed directly to L-aspartate, ot it can lead into an incomplete reductive TCA cycle that ends at L-glutamate [Fuchs80].

Carbohydrate biosynthesis:

phosphoenolpyruvate leads to a gluconeogenesis pathway that ends at β-D-glucose 6-phosphate, furnishing the cell with all of the glycolysis/gluconeogenesis intermediates that are required for biosynthesis [Fuchs80],

Phospholipid biosynthesis:

Like other archaebacteria, the main phospholipid in Methanothermobacter thermautotrophicus membranes is unsaturated archaetidylserine. This phospholipid is synthesized from a sn-glycerol 1-phosphate backbone (produced from glycerone phosphate) and geranylgeranyl diphosphate, which is produced from acetyl-CoA.

Most of the enzymes catalyzing these pathways have not been identified or characterized. The pathways were predicted using stable isotope labeling and NMR spectroscopy experiments [PMID 3782122].

Reactions in order (part 1 of 2):
1. tetrahydromethanopterin + a formylmethanofuran + H+ <=> 5-formyl-tetrahydromethanopterin + a methanofuran (EC 2.3.1.101; 2.3.1.101-RXN)
   enzyme: formylmethanofuran:H4SPT formyltransferase, gene not recorded
   enzyme: formylmethanofuran:H4MPT formyltransferase, gene not recorded (protein Ftr)
   enzyme: formylmethanofuran:H4MPT formyltransferase [Methanothermobacter thermautotrophicus], encoded by ftr
   follows step 5
2. H+ + 5-formyl-tetrahydromethanopterin <=> 5,10-methenyltetrahydromethanopterin + H2O (EC 3.5.4.27; 3.5.4.27-RXN)
   enzyme: methenyltetrahydropterin cyclohydrolase [Methylobacterium extorquens], encoded by mch (MexAM1_META1p1763); activated by Na+
   enzyme: methenyl-H4SPT cyclohydrolase, gene not recorded (protein Mch)
   enzyme: methenyl-H4MPT cyclohydrolase, gene not recorded (protein Mch); activated by Mg2+; inhibited by 10-formyl-tetrahydromethanopterin, Mn2+
   enzyme: methenyl-H4MPT cyclohydrolase [Methanothermobacter thermautotrophicus], encoded by mch; located in cytosol
3. 5,10-methenyltetrahydromethanopterin + H2 <=> 5,10-methylene-tetrahydromethanopterin + H+ (EC 1.12.98.2; H2-METHYLENE-THMPT-DEHYDRO-RXN)
   enzyme: H2-forming methylene-H4MPT dehydrogenase [Methanothermobacter thermautotrophicus], encoded by hmd (MTH_1142)
4. 5,10-methylene-tetrahydromethanopterin + a reduced factor 420 <=> N5-methyltetrahydromethanopterin + an oxidized factor 420 (EC 1.5.98.2; METHELENE-THMPT-OXI-RXN)
   enzyme: F420-dependent methylene-H4MPT reductase [Methanothermobacter thermautotrophicus], encoded by mer (MTH_1752)
5. N5-methyltetrahydromethanopterin + CO2 + coenzyme A + 2 reduced ferredoxin [iron-sulfur] cluster + 2 H+ <=> tetrahydromethanopterin + acetyl-CoA + H2O + 2 oxidized ferredoxin [iron-sulfur] cluster (EC 2.3.3.M4; RXN-22566)
   enzyme: CO dehydrogenase/acetyl-CoA synthase complex, gene not recorded
6. H+ + (R)-5-phosphomevalonate + ADP <=> (R)-mevalonate + ATP (EC 2.7.1.36; MEVALONATE-KINASE-RXN)
   enzyme: mevalonate kinase [Methanocaldococcus jannaschii], encoded by mvk (MJ1087)
   enzyme: mevalonate kinase, gene not recorded
   enzyme: mevalonate kinase [Methanosarcina mazei], encoded by mvk (Q8PW39)
   enzyme: mevalonate kinase [Saccharomyces cerevisiae], encoded by ERG12 (YMR208W); located in cytoplasm
   enzyme: mevalonate kinase [Arabidopsis thaliana], encoded by MVK (At5g27450)
   enzyme: mevalonate kinase [Homo sapiens], encoded by MVK (Q03426); activated by (2E,6E)-farnesyl diphosphate (allosteric); inhibited by geranyl diphosphate
7. 2 NADP+ + coenzyme A + (R)-mevalonate <=> 2 H+ + 2 NADPH + (S)-3-hydroxy-3-methylglutaryl-CoA (EC 1.1.1.34; 1.1.1.34-RXN)
   enzyme: 3-hydroxy-3-methylglutaryl-coenzyme A reductase [Homo sapiens], encoded by HMGCR (P04035); inhibited by cholesterol
   enzyme: 3-hydroxy-3-methylglutaryl-CoA reductase [Saccharomyces cerevisiae], encoded by HMG1 (YML075C); inhibited by ergosterol; located in membrane
   enzyme: 3-hydroxy-3-methylglutaryl-coenzyme A reductase [Sulfolobus solfataricus], encoded by hmgA (SSO0531)
   enzyme: 3-hydroxy-3-methylglutaryl coenzyme A reductase [Arabidopsis thaliana], encoded by HMG1 (At1g76490)
   enzyme: hydroxymethylglutaryl-CoA reductase [Enterococcus faecalis], encoded by mvaE (Q9FD70); inhibited by fluvastatin (competitive)
   enzyme: 3-hydroxy-3methylglutary-CoA reductase [Saccharomyces cerevisiae], encoded by HMG2 (YLR450W); inhibited by ergosterol; located in membrane
   enzyme: 3-hydroxy-3methylglutary-CoA reductase [Thermoplasma acidophilum], encoded by mvaA (Q9C4N0)
   enzyme: 3-hydroxy-3methylglutary-CoA reductase [Haloferax volcanii], encoded by hmgA (HVO_2583)
   enzyme: 3-hydroxy-3methylglutary-CoA reductase [Methanothermococcus thermolithotrophicus], encoded by hmgA (A0A4V8GZY0)
8. H+ + coenzyme A + (S)-3-hydroxy-3-methylglutaryl-CoA <=> acetoacetyl-CoA + H2O + acetyl-CoA (EC 2.3.3.10; HYDROXYMETHYLGLUTARYL-COA-SYNTHASE-RXN)
   enzyme: hydroxymethylglutaryl-CoA synthase [Homo sapiens], encoded by HMGCS1 (Q01581), HMGCS2 (P54868)
   enzyme: hydroxymethylglutaryl-CoA synthase [Enterococcus faecalis], encoded by mvaS (Q9FD71); cofactors: Mg2+
   enzyme: hydroxymethyl glutaryl-CoA synthase [Ustilago maydis], encoded by Hcs1 (UMAG_05362)
   enzyme: hydroxymethylglutaryl-CoA synthase [Saccharomyces cerevisiae], encoded by hmgS (YML126C); inhibited by Cd2+, 2-bromoacetyl CoA, acetoacetyl-CoA (competitive), (S)-3-hydroxy-3-methylglutaryl-CoA (competitive), phenylarsenious oxide, coenzyme A, N-ethylmaleimide, p-chloromercuribenzoate, arsenite
   enzyme: hydroxymethylglutaryl CoA synthase [Arabidopsis thaliana], encoded by BAP1 (At4g11820)
   enzyme: hydroxymethylglutaryl-CoA synthase [Haloferax volcanii], encoded by hmgB (HVO_2419)
   enzyme: hydroxymethylglutaryl-CoA synthase [Methanothermococcus thermolithotrophicus], encoded by hmgS (A0A384E143)
9. acetoacetyl-CoA + coenzyme A <=> 2 acetyl-CoA (EC 2.3.1.16, 2.3.1.9; ACETYL-COA-ACETYLTRANSFER-RXN)
   enzyme: acetyl-CoA C-acetyltransferase [Pseudomonas simiae], encoded by PS417_10515 (A0A1N7U0F8)
   enzyme: acetyl-CoA acetyltransferase [Homo sapiens], encoded by ACAT1 (P24752); activated by Na+ (allosteric), K+ (allosteric)
   enzyme: acetyl-CoA C-acetyltransferase [Enterococcus faecalis], encoded by mvaE (Q9FD70); inhibited by coenzyme A (competitive)
   enzyme: acetyl-CoA acetyltransferase [Clostridium kluyveri], encoded by thlA1 (A5N3I5); cofactors: L-selenomethionine
   enzyme: acetyl-CoA C-acetyltransferase, gene not recorded (protein acetyl-CoA C-acetyltransferase monomer)
   enzyme: acetyl-CoA acetyltransferase [Cupriavidus necator], encoded by phbA (H16_A1438)
   enzyme: acetyl-CoA C-acetyltransferase [Cupriavidus necator], encoded by bktB (H16_A1445)
   enzyme: acetoacetyl-CoA β-ketothiolase [Metallosphaera sedula], encoded by Msed_0656 (A4YEH9)
   enzyme: acetoacetyl-CoA thiolase, gene not recorded
   enzyme: acetyl-CoA acetyltransferase [Escherichia coli], encoded by atoB (b2224); inhibited by acetoacetyl-CoA; located in cytosol
   enzyme: acetyl-CoA acetyltransferase [Cereibacter sphaeroides], encoded by phaA (Q3IZW1)
   enzyme: acetyl-CoA acetyltransferase [Homo sapiens], encoded by ACAT2 (Q9BWD1)
   enzyme: acetyl-CoA acetyltransferase [Clostridium acetobutylicum], encoded by thl (CA_C2873); inhibited by iodoacetamide, 5,5'-dithio-bis-2-nitrobenzoate, coenzyme A (competitive), ATP, butanoyl-CoA; located in cytosol
   enzyme: acetyl-CoA C-acetyltransferase [Methylibium petroleiphilum PM1], encoded by Mpe_A3367 (A2SL81)
   enzyme: acetyl-CoA acetyltransferase [Saccharomyces cerevisiae], encoded by ERG10 (YPL028W); located in cytoplasm
   enzyme: acetyl-CoA acetyltransferase [Arabidopsis thaliana], encoded by AACT2, AACT1
   enzyme: acetyl-CoA acetyltransferase [Methanothermococcus thermolithotrophicus], encoded by mvaE (A0A384E138)
10. acetyl-CoA + CO2 + 2 reduced ferredoxin [iron-sulfur] cluster + H+ <=> pyruvate + coenzyme A + 2 oxidized ferredoxin [iron-sulfur] cluster (EC 1.2.7.1; PYRUFLAVREDUCT-RXN)
   enzyme: pyruvate:ferredoxin oxidoreductase [Sulfolobus tokodaii], encoded by ST2300 (P72578); cofactors: a [4Fe-4S] iron-sulfur cluster, thiamine diphosphate, Mg2+
   enzyme: pyruvate synthase [Methanothermobacter thermautotrophicus], encoded by porA (MTH_1739) + porB (MTH_1738) + porC (MTH_1740) + porD (MTH_1740.1); cofactors: a [4Fe-4S] iron-sulfur cluster
   enzyme: pyruvate:ferredoxin oxidoreductase, gene not recorded; cofactors: thiamine diphosphate
   enzyme: pyruvate synthase, gene not recorded
   enzyme: pyruvate:ferredoxin oxidoreductase, gene not recorded (protein α subunit + β subunit); cofactors: a [4Fe-4S] iron-sulfur cluster, thiamine diphosphate; inhibited by coenzyme A (competitive)
   enzyme: pyruvate-ferredoxin oxidoreductase, gene not recorded
   enzyme: pyruvate:ferredoxin oxidoreductase [Thermotoga maritima], encoded by porA (TM_0017) + porB (TM_0018) + porC (TM_0015) + porD (TM_0016); cofactors: a [2Fe-2S] iron-sulfur cluster, a [4Fe-4S] iron-sulfur cluster, thiamine diphosphate; inhibited by nitrite
   enzyme: pyruvate:ferredoxin oxidoreductase [Trichomonas vaginalis], encoded by pfoA (Q27088); cofactors: a [4Fe-4S] iron-sulfur cluster, thiamine diphosphate; inhibited by acetyl-CoA (competitive)
   enzyme: pyruvate synthase [Clostridium acetobutylicum], encoded by pfoA (Q97GY6); cofactors: thiamine diphosphate; inhibited by coenzyme A
   enzyme: pyruvate-ferredoxin oxidoreductase, gene not recorded (protein pyruvate-ferredoxin oxidoreductase subunit); cofactors: thiamine, an iron-sulfur cluster
   enzyme: pyruvate:ferredoxin oxidoreductase [Hydrogenobacter thermophilus], encoded by porA (Q9LBF9) + porB (Q9LBF8) + porG (Q9LBF7) + porD (Q9LBG0)
   enzyme: pyruvate ferredoxin oxidoreductase, gene not recorded (protein pyruvate ferredoxin oxidoreductase α subunit + pyruvate ferredoxin oxidoreductase β subunit + pyruvate ferredoxin oxidoreductase δ subunit + pyruvate ferredoxin oxidoreductase γ subunit)
   enzyme: pyruvate:ferredoxin oxidoreductase, gene not recorded
   enzyme: pyruvate synthase [Pyrococcus furiosus], encoded by porG, porD, porB, porA
   enzyme: pyruvate synthase [Hydrogenobacter thermophilus], encoded by porE
   enzyme: pyruvate synthase [Methanococcus maripaludis], encoded by porD, porC, porB, porA
   enzyme: pyruvate synthase [Chlamydomonas reinhardtii], encoded by PFR1
   follows step 8, 5
11. L-alanine + 2-oxoglutarate <=> pyruvate + L-glutamate (EC 2.6.1.2; ALANINE-AMINOTRANSFERASE-RXN)
   enzyme: alanine:2-oxoglutarate aminotransferase [Arabidopsis thaliana], encoded by AOAT1 (At1g23310), AOAT2 (At1g70580)
   enzyme: alanine transaminase, gene not recorded
   enzyme: glutamate—pyruvate aminotransferase [Escherichia coli], encoded by alaA (b2290), alaC (b2379); located in cytosol
   enzyme: alanine aminotransferase [Homo sapiens], encoded by GPT (P24298); cofactors: pyridoxal 5'-phosphate; located in cytosol
   enzyme: L-alanine:2-oxoglutarate aminotransferase [Arabidopsis thaliana], encoded by TAA1 (At1g70560); located in cytoplasm
   enzyme: glutamate—pyruvate aminotransferase, gene not recorded (protein glutamate—pyruvate aminotransferase AlaB)
   enzyme: alanine aminotransferase [Pyrococcus furiosus], encoded by aat (Q9P9M8)
   enzyme: alanine transaminase [Panicum miliaceum], encoded by AlaAT-2 (P34106)
   enzyme: alanine aminotransferase [Homo sapiens], encoded by GPT2 (Q8TD30); located in cytosol
   enzyme: alanine aminotransferase [Escherichia coli], encoded by alaB
12. H2O + pyruvate + ATP <=> 2 H+ + phosphate + phosphoenolpyruvate + AMP (EC 2.7.9.2; PEPSYNTH-RXN)
   enzyme: phosphoenolpyruvate synthetase [Escherichia coli], encoded by ppsA (b1702); cofactors: Mg2+; inhibited by 2-oxoglutarate, oxalate, fluoride, phosphoenolpyruvate, oxaloacetate, AMP, ADP, p-hydroxymercuribenzoate; located in cytosol
   enzyme: phosphoenolpyruvate synthetase [Pyrococcus furiosus], encoded by ppsA (PF0043); cofactors: Ca2+
   enzyme: pyruvate, water dikinase, gene not recorded (protein pyruvate, water dikinase monomer)
   follows step 10
13. α-D-glucose 6-phosphate <=> β-D-fructofuranose 6-phosphate (EC 5.3.1.9; PGLUCISOM-RXN)
   enzyme: phosphoglucose isomerase [Arabidopsis thaliana], encoded by PGI1 (At4g24620); located in plastid
   enzyme: glucose-6-phosphate isomerase [Escherichia coli], encoded by pgi (b4025); inhibited by phosphoenolpyruvate (competitive), D-gluconate 6-phosphate; located in cytosol
   enzyme: phosphohexose isomerase, gene not recorded; inhibited by Hg2+, Ni2+, Sr2+, Zn2+, Cd2+, D-gluconate 6-phosphate (competitive), D-ribulose 5-phosphate (competitive), D-ribose 5-phosphate (competitive)
   enzyme: glucose-6-phosphate isomerase [Saccharomyces cerevisiae], encoded by PGI1 (YBR196C)
   enzyme: glucose-6-phosphate isomerase, gene not recorded (protein cytosolic glucose-6-phosphate isomerase)
   enzyme: glucose-6-phosphate isomerase [Spinacia oleracea], encoded by GPIS; located in cytoplasm
   enzyme: glucose-6-phosphate isomerase [Bifidobacterium bifidum], encoded by pgi
   enzyme: glucose-6-phosphate isomerase [Sulfolobus tokodaii], encoded by ST0242 (STK_02420)
   enzyme: glucose-6-phosphate isomerase [Lactobacillus fermentum], encoded by fruI (Q83XM3)
   enzyme: glucose-6-phosphate isomerase [Lactococcus lactis], encoded by pgi (LL2168)
   enzyme: glucose-6-phosphate isomerase [Homo sapiens], encoded by GPI (P06744)
   enzyme: glucose-6-phosphate isomerase [Mycoplasma pneumoniae], encoded by pgi (MPN_250); located in cytosol
   enzyme: glucose-6-phosphate isomerase [Giardia intestinalis], encoded by GL50803_9115 (E2RTY6)
   enzyme: glucose-6-phosphate isomerase [Pyrococcus furiosus], encoded by pgiA (PF0196)
   enzyme: glucose-6-phosphate isomerase [Thermotoga maritima], encoded by pgi (TM_1385)
   enzyme: glucose-6-phosphate isomerase [Mycobacterium tuberculosis], encoded by pgi (Rv0946c); located in inner membrane (sensu Actinobacteria), cytosol
14. β-D-fructofuranose 6-phosphate + ADP <=> H+ + β-D-fructose 1,6-bisphosphate + AMP (EC 2.7.1.146; R302-RXN)
   enzyme: ADP-dependent phosphofructokinase [Pyrococcus furiosus], encoded by pfkA (PF1784); cofactors: Co2+, Mn2+, Mg2+; inhibited by ATP (competitive), AMP (competitive), sodium chloride, potassium chloride
15. β-D-fructose 1,6-bisphosphate <=> glycerone phosphate + D-glyceraldehyde 3-phosphate (EC 4.1.2.13; F16ALDOLASE-RXN)
   enzyme: fructose-1,6-bisphosphate aldolase, gene not recorded (protein cytosolic fructose-bisphosphate aldolase)
   enzyme: D-fructose-1,6-bisphosphate D-glyceraldehyde-3-phosphate-lyase (glycerone-phosphate-forming) [Methanocaldococcus jannaschii], encoded by MJ1585
   enzyme: fructose-1,6-bisphosphate aldolase, gene not recorded (protein fructose-1,6-bisphosphate aldolase subunit); inhibited by D-ribose 5-phosphate (competitive), AMP (competitive), ADP (competitive), ATP
   enzyme: fructose bisphosphate aldolase, gene not recorded (protein fructose bisphosphate aldolase subunit); inhibited by EDTA
   enzyme: fructose-bisphosphate aldolase [Homo sapiens], encoded by ALDOC (P09972), ALDOA (P04075)
   enzyme: fructose-1,6-bisphosphate aldolase [Spinacia oleracea], encoded by FBA2 (P16096); located in chloroplast
   enzyme: fructose-1,6-bisphosphate aldolase, gene not recorded; activated by D-ribose 5-phosphate; inhibited by L-dehydro-ascorbate, phosphoenolpyruvate, D-gluconate 6-phosphate
   enzyme: fructose-bisphosphate aldolase, gene not recorded
   enzyme: fructose bisphosphate aldolase [Escherichia coli], encoded by fbaA (b2925); cofactors: Zn2+; activated by ammonium, K+; inhibited by Ni2+, EDTA; located in cell wall (sensu Gram-negative Bacteria), inner membrane (sensu Gram-negative Bacteria), cytosol
   enzyme: fructose-1,6-bisphosphate aldolase [Methanocaldococcus jannaschii], encoded by aroA' (MJ0400)
   enzyme: fructose-bisphosphate aldolase, gene not recorded; cofactors: Zn2+
   enzyme: fructose-1,6-bisphosphate aldolase [Spinacia oleracea], encoded by FBA1 (P29356); located in cytosol
   enzyme: fructose-bisphosphate aldolase [Escherichia coli], encoded by fbaB (b2097); activated by citrate; inhibited by borohydride (irreversible); located in cytosol
   enzyme: fructose-1,6-bisphosphate aldolase [Pyrococcus furiosus], encoded by fba (PF1956); activated by citrate
   enzyme: D-fructose 1,6-bisphosphate aldolase, gene not recorded (protein fructose-1,6-biphosphate aldolase); inhibited by glycerone phosphate (competitive)
   enzyme: fructose-bisphosphate aldolase [Mycoplasma pneumoniae], encoded by fba (MPN_025)
   enzyme: fructose-bisphosphate aldolase [Homo sapiens], encoded by ALDOB (P05062); located in cytoplasm
   enzyme: fructose-bisphosphate aldolase [Enterococcus faecalis], encoded by fba
   enzyme: fructose-bisphosphate aldolase [Synechocystis sp. PCC 6803], encoded by fbaA (sll0018), fbaB (slr0943)
16. D-glyceraldehyde 3-phosphate + H2O + 2 oxidized ferredoxin [iron-sulfur] cluster => 3-phospho-D-glycerate + 2 reduced ferredoxin [iron-sulfur] cluster + 3 H+ (EC 1.2.7.6; 1.2.7.6-RXN)
   enzyme: glyceraldehyde-3-phosphate ferredoxin oxidoreductase, gene not recorded; cofactors: molybdopterin, Zn2+, Fe2+, W+6
   enzyme: glyceraldehyde-3-phosphate ferredoxin oxidoreductase [Pyrococcus furiosus], encoded by gor
17. 3-phospho-D-glycerate <=> 2-phospho-D-glycerate (EC 5.4.2.12; 3PGAREARR-RXN)
   enzyme: 2,3-bisphosphoglycerate-independent phosphoglycerate mutase [Escherichia coli], encoded by gpmM (b3612); cofactors: Mn2+; located in cytosol
   enzyme: 2,3-bisphosphoglycerate-independent phosphoglycerate mutase [Mycoplasma pneumoniae], encoded by pgmI (MPN_628)
   enzyme: phosphoglycerate mutase [Methanothermobacter thermautotrophicus], encoded by apgM1 (MTH_1591), apgM2 (MTH_418)
   enzyme: 2,3-bisphosphoglycerate-independent phosphoglycerate mutase [Methanocaldococcus jannaschii], encoded by apgM1 (MJ1612); activated by Mg2+ (allosteric)
   enzyme: 2,3-bisphosphoglycerate-dependent phosphoglycerate mutase [Zea mays], encoded by PGAM-i (P30792); located in cytosol
   enzyme: phosphoglycerate mutase [Synechococcus elongatus], encoded by pgam1 (Q31R02)
   enzyme: 2,3-bisphosphoglycerate-independent phosphoglycerate mutase [Pyrococcus furiosus], encoded by pgm
18. 2-phospho-D-glycerate <=> phosphoenolpyruvate + H2O (EC 4.2.1.11; 2PGADEHYDRAT-RXN)
   enzyme: phosphoglycerate enolase [Homo sapiens], encoded by ENO2 (P09104), ENO3 (P13929), ENO1 (P06733); located in cytosol
   enzyme: enolase [Pyrococcus furiosus], encoded by eno (PF0215); cofactors: Mn2+, Mg2+; inhibited by citrate (competitive), D-threo-isocitrate
   enzyme: enolase [Saccharomyces cerevisiae], encoded by ENO2 (YHR174W)
   enzyme: enolase, gene not recorded (protein cytosolic enolase); activated by Mg2+; inhibited by diphosphate (competitive), Ni2+ (competitive), 2-phosphoglycolate (competitive), fluoride, Ca2+ (noncompetitive)
   enzyme: enolase, gene not recorded (protein Eno); cofactors: Mg2+; inhibited by phosphate (competitive), fluoride (competitive)
   enzyme: enolase [Hevea brasiliensis], encoded by ENO1 (Q9LEJ0)
   enzyme: enolase [Synechococcus elongatus], encoded by eno (Synpcc7942_0639)
   enzyme: enolase, gene not recorded
   enzyme: phosphopyruvate hydratase [Methanothermobacter thermautotrophicus], encoded by eno (MTH_43)
   enzyme: enolase [Escherichia coli], encoded by eno (b2779); cofactors: Mg2+; inhibited by fluoride; located in cytosol, extracellular space, cytoskeleton
   enzyme: enolase [Streptococcus mutans], encoded by eno (SMU_1247); activated by Mg2+ (allosteric); inhibited by fluoride (competitive), fluoride (noncompetitive), acidulated phosphate fluoride (competitive)
   enzyme: enolase [Mycoplasma pneumoniae], encoded by eno (MPN_606)
   enzyme: enolase [Lactobacillus plantarum], encoded by eno (Q5NJY7)
   enzyme: enolase [Arabidopsis thaliana], encoded by LOC2 (At2g36530); located in cytoplasm
   enzyme: enolase, gene not recorded (protein plastidic enolase); activated by Mg2+; inhibited by Ca2+ (competitive), 2-phosphoglycolate (competitive), diphosphate (competitive), fluoride, Ni2+ (competitive)
   enzyme: enolase [Thermotoga maritima], encoded by eno; located in cytosol
   enzyme: enolase [Methylobacterium extorquens], encoded by eno
19. phosphoenolpyruvate + hydrogencarbonate => phosphate + oxaloacetate (EC 4.1.1.31; PEPCARBOX-RXN)
   enzyme: phosphoenolpyruvate carboxylase, gene not recorded
   enzyme: phosphoenolpyruvate carboxylase [Arabidopsis thaliana], encoded by PPC3 (At3g14940); located in cytosol
   enzyme: phosphoenolpyruvate carboxylase, gene not recorded; cofactors: Mg2+; activated by β-D-glucose 6-phosphate (allosteric), glycine (allosteric); inhibited by (S)-malate (allosteric), L-aspartate (allosteric)
   enzyme: phosphoenolpyruvate carboxylase [Methanothermobacter thermautotrophicus], encoded by ppcA (MTH_943); activated by Mg2+ (allosteric); inhibited by GTP, L-aspartate, ATP, potassium chloride, sodium chloride, ADP
   enzyme: phosphoenolpyruvate carboxylase [Methylobacterium extorquens], encoded by ppcA (MexAM1_META1p1732)
   enzyme: phosphoenolpyruvate carboxylase, gene not recorded; activated by phosphate
   enzyme: phosphoenolpyruvate carboxylase [Escherichia coli], encoded by ppc (b3956); cofactors: Mg2+; activated by dioxane, acetyl-CoA (allosteric), β-D-fructose 1,6-bisphosphate (allosteric), GTP (allosteric), CDP, CMP, an alcohol; inhibited by L-aspartate (allosteric), (S)-malate (allosteric), (RS)-phosphomalate, phospholactate (competitive); located in cytosol
   enzyme: phosphoenolpyruvate carboxylase [Zea mays], encoded by pep1; located in cytoplasm
   follows step 12
20. pyruvate + hydrogencarbonate + ATP => H+ + oxaloacetate + ADP + phosphate (EC 6.4.1.1; PYRUVATE-CARBOXYLASE-RXN)
   enzyme: pyruvate carboxylase [Mycobacterium smegmatis], encoded by pyc (Q9F843); cofactors: biotin; activated by Mg2+ (allosteric), acetyl-CoA (allosteric), Co2+ (allosteric), Mn2+ (allosteric); inhibited by L-aspartate
   enzyme: pyruvate carboxylase [Methanothermobacter thermautotrophicus], encoded by pycA (MTH_1917) + pycB (MTH_1107); cofactors: biotin; activated by Mg2+ (allosteric); inhibited by 2-oxoglutarate, ADP
   enzyme: pyruvate carboxylase [Homo sapiens], encoded by PC (P11498); located in mitochondrial lumen, mitochondrion, cytoplasm
   enzyme: pyruvate carboxylase [Aspergillus terreus], encoded by pyc (O93918); cofactors: biotin
   enzyme: pyruvate carboxylase [Methanococcus maripaludis], encoded by picB (Q6M0D1) + picA (Q6M0D0)
   follows step 11, 10
21. oxaloacetate + NADH + H+ <=> (S)-malate + NAD+ (EC 1.1.1.37; MALATE-DEH-RXN)
   enzyme: malate dehydrogenase [Arabidopsis thaliana], encoded by AT5G09660 (At5g09660), AT1G53240 (At1g53240), AT2G22780 (At2g22780)
   enzyme: malate dehydrogenase (NAD-linked) [Methylobacterium extorquens], encoded by mdh (MexAM1_META1p1537)
   enzyme: malate dehydrogenase (NAD) [Arabidopsis thaliana], encoded by At3G47520 (At3g47520); located in chloroplast
   enzyme: malate dehydrogenase (NAD) [Medicago sativa], encoded by cMDH (O48905); located in cytosol
   enzyme: malate dehydrogenase [Sus scrofa], encoded by MDH1 (P11708)
   enzyme: malate dehydrogenase [Mytilus trossulus], encoded by cmdh (Q3S893)
   enzyme: malate dehydrogenase [Mycobacterium tuberculosis], encoded by mdh (Rv1240)
   enzyme: malate dehydrogenase [Homo sapiens], encoded by MDH1 (P40925)
   enzyme: malate dehydrogenase (NAD), gene not recorded
   enzyme: malate dehydrogenase [Triticum aestivum], encoded by cyMDH (A3KLL4); located in cytosol
   enzyme: malate dehydrogenase [Escherichia coli], encoded by mdh (b3236); located in membrane, cytosol
   enzyme: malate dehydrogenase, gene not recorded
   enzyme: malate dehydrogenase [Homo sapiens], encoded by MDH2 (P40926); located in mitochondrial lumen
   follows step 19
22. (S)-malate <=> fumarate + H2O (EC 4.2.1.2; FUMHYDR-RXN)
   enzyme: fumarase [Helicobacter pylori], encoded by fumC (HP_1325)
   enzyme: fumarase B [Escherichia coli], encoded by fumB (b4122); inhibited by superoxide
   enzyme: fumarase [Escherichia coli], encoded by fumD (b1675), fumE (b2929); located in cytosol
   enzyme: fumarase, gene not recorded
   enzyme: fumarase [Arabidopsis thaliana], encoded by FUM2 (At5g50950); located in cytosol
   enzyme: fumarase [Ascaris suum], encoded by AY296131 (Q7Z1D9); inhibited by NAD+ (competitive), meso-tartrate (competitive), ATP (competitive)
   enzyme: fumarate hydratase [Homo sapiens], encoded by FH (P07954)
   enzyme: fumarase C [Escherichia coli], encoded by fumC (b1611); inhibited by citrate (competitive), tungstate (competitive); located in cytosol
   enzyme: fumarate hydratase, gene not recorded
   enzyme: fumarase A [Escherichia coli], encoded by fumA (b1612); cofactors: a [4Fe-4S] iron-sulfur cluster; inhibited by superoxide, 2-hydroxy-3-nitropropionate, Ag+, Cd2+, Zn2+, Hg2+
   enzyme: fumarase [Mycobacterium tuberculosis], encoded by fumC (Rv1098c)
23. a menaquinol [out] + fumarate <=> a menaquinone [out] + succinate (EC 1.3.5.1; R601-RXN)
   enzyme: fumarate reductase [Escherichia coli], encoded by frdA (b4154) + frdB (b4153) + frdC (b4152) + frdD (b4151); cofactors: a [2Fe-2S] iron-sulfur cluster, a [3Fe-4S] iron-sulfur cluster, a [4Fe-4S] iron-sulfur cluster, FAD; inhibited by malonate (competitive), pentachlorophenol (competitive), a ubiquinol analogue (competitive), a 2-alkyl-dinitrophenol derivative (competitive), oxaloacetate, 2-n-heptyl-4-hydroxyquinoline-N-oxide (noncompetitive), a 2-alkyl-dinitrophenol derivative (noncompetitive); located in inner membrane (sensu Gram-negative Bacteria), cytosol
   enzyme: fumarate reductase [Helicobacter pylori], encoded by frdC (HP_0193) + frdA (HP_0192) + frdB (HP_0191)
24. succinate + coenzyme A + ATP <=> succinyl-CoA + ADP + phosphate (EC 6.2.1.5; SUCCCOASYN-RXN)
   enzyme: succinyl-CoA synthetase [Trypanosoma brucei], encoded by Tb927.3.2230 (Q582T6) + Tb10.6k15.3250 (Q38AM2)
   enzyme: succinyl-CoA ligase [Homo sapiens], encoded by SUCLA2 (Q9P2R7) + SUCLG1 (P53597)
   enzyme: succinate-CoA ligase, gene not recorded
   enzyme: succinyl-CoA synthetase, gene not recorded
   enzyme: succinyl-CoA synthetase [Trichomonas vaginalis], encoded by α-SCS2 (P53400) + β-SCS (Q03184); cofactors: Mg2+
   enzyme: succinyl-CoA synthetase [Escherichia coli], encoded by sucD (b0729) + sucC (b0728); cofactors: Mg2+; activated by ADP; located in cytosol
   enzyme: succinyl-CoA synthetase, gene not recorded; cofactors: Mg2+
   enzyme: succinyl-CoA synthetase (ADP-forming) [Advenella mimigardefordensis DPN7], encoded by sucD (B3TZD9) + sucC (B3TZD8); cofactors: Mn2+
   enzyme: Succinyl-CoA ligase [Mycobacterium tuberculosis], encoded by sucD (Rv0952) + sucC (Rv0951)
